Phospholipid metabolism in Prosthecochloris aestuarii (strain DSM 271 / SK 413)

Class: Lipid metabolism

Member: Glycerol-3-phosphate acyltransferase, gene plsY (Paes_2175), UniProt B4S675, EC 2.3.1.275
  an acyl phosphate + sn-glycerol 3-phosphate = a 1-acyl-sn-glycero-3-phosphate + phosphate [RHEA:34075]
  Location: Cell inner membrane; Multi-pass membrane protein
  Evidence for the pathway: by sequence model
